# Prohibitin complex
Organism: Mus musculus
Complex Portal accession: CPX-5743
Also called: PHB complex

Chaperone which is essential for mitochondrial biogenesis and degradation, and for the mitochondrial stress response. Inhibits m-AAA and OMA1 proteases (Q9D8H7) and is recruited to cardiolipin-enriched mitochondrial membranes by STOML2 protein (Q99JB2), resulting in a reciprocal protein stabilization. The stabilization of the PHB complex affects the maturation of cardiolipin (CHEBI:28494) that, in turn, together with the PHB complex, promotes the stabilization of the dynamin-related GTPase OPA1 (P58281) and the formation of a respiratory chain supercomplex. The PHB complex also ensures a correct biogenesis of ATP synthase.

Properties: Believed to form a ring-like structure of approximately 1 MDa, consisting of about 12–20 PHB heterodimers, at the mitochondrial inner membrane.

Gene Ontology: mitochondrial prohibitin complex (GO:0035632); mitochondrial inner membrane (GO:0005743); protein stabilization (GO:0050821); mitochondrion organization (GO:0007005)

Components:
Phb2 (Prohibitin-2, UniProt O35129)
Phb1 (Prohibitin 1, UniProt P67778)

Evidence: physical interaction evidence used in manual assertion (ECO:0000353); intact:EBI-25564831
References: PMID 30669391